Curated chemical-gene interactions, Comparative Toxicogenomics Database
Organism: Rattus norvegicus

The compound results in increased activity of protein:
- Casp3, Casp9 (PMID 11331359)

The compound results in increased expression of protein:
- Nppa (PMID 25449040)

The compound results in increased phosphorylation of protein:
- Ppp1r12a (PMID 25449040)

Interactions in context:
- the compound results in increased phosphorylation of and results in increased activity of MAPK1 protein (PMID 11331359)
- N,N,N',N'-tetrakis(2-pyridylmethyl)ethylenediamine inhibits the reaction [the compound results in increased phosphorylation of and results in increased activity of MAPK1 protein] (PMID 11331359)
- phenyl-N-tert-butylnitrone inhibits the reaction [the compound results in increased phosphorylation of and results in increased activity of MAPK1 protein] (PMID 11331359)
- the compound results in increased phosphorylation of and results in increased activity of MAPK3 protein (PMID 11331359)
- polydatin inhibits the reaction [the compound results in increased expression of NPPA protein] (PMID 25449040)
- polydatin inhibits the reaction [the compound results in increased phosphorylation of PPP1R12A protein] (PMID 25449040)

Effects on cell and tissue processes:
- the compound results in increased apoptotic process, in Embryonic Structures, Prosencephalon, Neurons, Cells, Cultured (PMID 11331359)
- benzamide inhibits the reaction [the compound results in increased apoptotic process], in Embryonic Structures, Prosencephalon, Neurons, Cells, Cultured (PMID 11331359)
- Niacinamide inhibits the reaction [the compound results in increased apoptotic process], in Embryonic Structures, Prosencephalon, Neurons, Cells, Cultured (PMID 11331359)
- Potassium inhibits the reaction [the compound results in increased apoptotic process], in Embryonic Structures, Prosencephalon, Neurons, Cells, Cultured (PMID 11331359)
- SB 239063 inhibits the reaction [the compound results in increased apoptotic process], in Embryonic Structures, Prosencephalon, Neurons, Cells, Cultured (PMID 11331359)
- Tetraethylammonium inhibits the reaction [the compound results in increased apoptotic process], in Embryonic Structures, Prosencephalon, Neurons, Cells, Cultured (PMID 11331359)
- the compound results in increased lipid catabolic process, in Myocytes, Cardiac, Cells, Cultured (PMID 25449040)
- polydatin inhibits the reaction [the compound results in increased lipid catabolic process], in Myocytes, Cardiac, Cells, Cultured (PMID 25449040)
- the compound results in increased reactive oxygen species biosynthetic process, in Myocytes, Cardiac, Cells, Cultured (PMID 25449040)
- polydatin inhibits the reaction [the compound results in increased reactive oxygen species biosynthetic process], in Myocytes, Cardiac, Cells, Cultured (PMID 25449040)

Compound: 2,2'-dipyridyl disulfide (MeSH C001105)
